Ethylbenzene degradation (pathway)

ModelSEED model template for fungi. Each reaction is followed by the functional roles that bring it into a model.

NADH + O2 + H+ + Ethylenzene <=> NAD + cis-1,2-Dihydro-3-ethylcatechol (rxn03740; conditional)
NAD + cis-1,2-Dihydro-3-ethylcatechol <=> NADH + H+ + 3-Ethylcatechol (rxn03624; conditional)
O2 + 3-Ethylcatechol <=> H+ + 2-Hydroxy-6-oxo-octa-2,4-dienoate (rxn03716; gapfilling)
H2O + 2-Hydroxy-6-oxo-octa-2,4-dienoate <=> H+ + Propionate + Oxopent-4-enoate (rxn03667; conditional)
ATP + CoA + Benzoyl acetate <=> PPi + AMP + Benzoyl acetyl-CoA (rxn03752; conditional)
CoA + Benzoyl acetyl-CoA <=> Acetyl-CoA + Benzoyl-CoA (rxn03796; conditional)
CO2 + Acetophenone <=> H+ + Benzoyl acetate (rxn03753; conditional)
O2 + 2 Acetophenone <=> 2 2-Hydroxyacetophenone (rxn03727; conditional)
NADH + O2 + H+ + Ethylenzene <=> H2O + NAD + (S)-1-Phenylethanol (rxn11656; conditional)
NADH + O2 + H+ + (S)-1-Phenylethanol <=> 2 H2O + NAD + Acetophenone (rxn11657; conditional)